Relations of Homo sapiens MIR4645 in Comparative Toxicogenomics Database, through Pathway Commons

MIR4645 is affected by aristolochic acid A [PMID 33212167]; sodium arsenite [PMID 28972549].